MNXR191513: reaction in the MetaNetX namespace

Reaction: hydroxyl (MNXM1108315) + 4-methylsulfanyl-2-oxobutanoate (MNXM276) = 2 CO2 (MNXM13) + methanethiol (MNXM652) + ethene (MNXM740127)
Not balanced or not checked.

The same reaction in each source database:
- MetaCyc RXN-12539: 4-(methylsulfanyl)-2-oxobutanoate + hydroxyl radical => ethene + methanethiol + 2 CO2
